Compound: 11-Deoxocucurbitacin I
KEGG compound C08807

Properties:
* Formula: C30H44O6
* Exact mass: 500.3138
* Mol weight: 500.67

Classification:
* Lipids > ST  Sterol lipids > ST01 Sterols > ST0101 Cholesterol and derivatives
* Phytochemical compounds > Terpenoids > Triterpenoids (C30) > Cucurbitanes

Cross-references:
* CAS: 98941-76-5
* PubChem: 11000
* KNApSAcK: C00003695
* NIKKAJI: J2.767.157H
